Organism: Eremothecium gossypii (strain ATCC 10895 / CBS 109.51 / FGSC 9923 / NRRL Y-1056) (Yeast) (Ashbya gossypii)

Member: Diacylglycerol O-acyltransferase 1, gene DGA1 (ACR140C), UniProt Q75BY0, EC 2.3.1.20
  an acyl-CoA + a 1,2-diacyl-sn-glycerol = a triacyl-sn-glycerol + CoA [RHEA:10868]
  a 2-acylglycerol + an acyl-CoA = a 1,2-diacyl-sn-glycerol + CoA [RHEA:32947]
  Location: Lipid droplet. Endoplasmic reticulum membrane; Multi-pass membrane protein
  Function: Catalyzes the terminal and only committed step in triacylglycerol (TAG) synthesis by using diacylglycerol (DAG) and fatty acyl-CoA as substrates. Required for storage lipid synthesis. Major DAG esterifying enzyme in stationary phase when TAG production is particularly active. Involved in lipid particle synthesis from the endoplasmic reticulum, promoting localized TAG production at discrete ER subdomains.
  Evidence for the pathway: by similarity

Pathway: triacylglycerol biosynthesis (glycerolipid metabolism) in Eremothecium gossypii (strain ATCC 10895 / CBS 109.51 / FGSC 9923 / NRRL Y-1056) (Yeast) (Ashbya gossypii).
